Relations of Homo sapiens H2AC15 in Comparative Toxicogenomics Database, through Pathway Commons

H2AC15 is affected by 17beta-estradiol [PMID 19167446]; Lactic Acid [PMID 30851411]; S-(1,2-dichlorovinyl)-L-cysteine [PMID 35811015]; acrylamide [PMID 32763439]; aflatoxin B1 [PMID 27153756]; antimycin A [PMID 33512557]; benzo[a]pyrene [PMID 22316170]; berberine [PMID 27311644]; bisphenol A [PMID 29275510]; cobalt dichloride [PMID 19320972]; coumestrol [PMID 19167446]; deguelin [PMID 33512557]; fenpyroximate [PMID 33512557]; lipopolysaccharide [PMID 35811015]; methylisothiazolinone [PMID 31629900]; methylmercury chloride [PMID 23179753]; paracetamol [PMID 29067470]; pyrimidifen [PMID 33512557]; tebufenpyrad [PMID 33512557]; theophylline [PMID 18951874]; thifluzamide [PMID 33512557].